Fumonisin (FUM) biosynthetic gene cluster, and proposed biosynthetic pathway toward fumonisin B1 (FB1)
Self-Protection against the Sphingolipid Biosynthesis Inhibitor Fumonisin B1 Is Conferred by a FUM Cluster-Encoded Ceramide Synthase. Slavica Janevska, et al. mBio. 2020 May-Jun;11(3):e00455-20. PMC7298705, F1

Fumonisin (FUM) biosynthetic gene cluster, and proposed biosynthetic pathway toward fumonisin B1 (FB1). Genes encoding FB1biosynthetic enzymes are depicted in black. FUM21 (white) encodes the cluster-specific transcription factor, while the coregulated cluster genes FUM15 to FUM19 (gray) do not participate in FB1 biosynthesis.
